Pathway figure: WT1 gene: a potential therapeutic target for multiple cancer treatment strategies
Paper: WT1 gene: a potential therapeutic target for multiple cancer treatment strategies. Tetsuyuki Hirahata, et al. Clin Exp Med. 2025 Oct 31;25(1). PMC12578765, F2
Automatic matches of the figure's words to Homo sapiens gene names (unchecked): WT1, MTOR, PTEN, BCL2, CDH1, BAX, CTNNB1, APC

Caption: The Role of WT1 in Cancer Pathogenesis through the Regulation of Target Genes: The Wilms tumor 1 (WT1) gene is primarily recognized as a tumor suppressor, acting as a transcriptional repressor; however, in certain cancers, it can function as an oncogene by serving as a transcriptional activator [42]. The biological effects of WT1 expression are context-dependent, influenced by the specific cell type and the surrounding regulatory microenvironment, which collectively determine whether WT1 promotes cellular proliferation or exerts growth-inhibitory effects. As a tumor suppressor, WT1 regulates transcriptional pathways such as the activation of p21, which inhibits Cyclin D and controls cell cycle progression. WT1 also promotes apoptosis through the activation of the pro-apoptotic protein BAX. Additionally, WT1 suppresses the Wnt/β-catenin signaling pathway, further contributing to its tumor suppressive functions [84, 87]. Conversely, when WT1 acts as an oncogene, it promotes tumor invasion and metastasis through epithelial–mesenchymal transition (EMT), partly by repressing E-cadherin expression [127]. WT1 also enhances the transcription of Bcl-2, an anti-apoptotic protein that supports cell survival [83]. Furthermore, WT1 downregulates the tumor suppressor gene PTEN, inhibiting its phosphatase activity and preventing the dephosphorylation of PIP3, thus contributing to cellular growth and survival [78]
